PTK2B (Homo sapiens): relations recorded in PhosphoSitePlus

PTK2B controls phosphorylation of CTTN [PMID 9748248, 12522270, 15056655, 15561106, 15570572, 16497976 and 65 more]; ID3 [PMID 9372912, 21712546, 22617229, 23749302, 25090023, 25159151 and 1 more]; LAT [PMID 11368773, 11395491, 12496416, 15029250, 15100278, 17250586 and 7 more]; NOS3 [PMID 18483407, 19934023, 28444132, 29030392]; NPHP1 [PMID 21357692]; PTK2 [PMID 9182576, 11027591, 12387730, 12871985, 12960434, 15247219 and 18 more]; SNCA [PMID 11078745, 11162638, 11744621, 11821392, 12893833, 24412932 and 2 more]; STIM1 [PMID 28218251, 30975919]; TGFB1I1 [PMID 10838081, 11856738, 21983960, 23322602, 25159151, 25884760 and 1 more].
PTK2B has its phosphorylation controlled by PRKACA [PMID 17192257, 19369195, 22617229, 22802128, 23186163, 23312004 and 3 more]; SRC [PMID 10713673, 10867021, 12023386, 12231407, 12368297, 12486027 and 36 more].